(S)-Hydroxyoctanoyl-CoA (cpd03120) in ModelSEED biochemistry

formula C29H46N7O18P3S, charge -4, mass 906.0; SMILES CCCCC[C@H](O)CC(=O)SCCNC(=O)CCNC(=O)[C@H](O)C(C)(C)COP(=O)([O-])OP(=O)([O-])OC[C@H]1O[C@@H](n2cnc3c(N)ncnc32)[C@H](O)[C@@H]1OP(=O)([O-])[O-]; InChIKey ATVGTMKWKDUCMS-OTOYJEMWSA-J

Synonyms: (3S)-3-hydroxycapryloy-CoA; (3S)-3-hydroxyoctanoyl-CoA; (3S)-hydroxyoctanoyl-CoA; (S)-3-hydroxycapryloy-CoA; (S)-3-hydroxyoctanoyl-CoA; (S)-3-Hydroxycapryloyl-CoA; (S)-3-Hydroxyoctanoyl-CoA; (S)-3-hydroxycapryloyl-CoA(4-)

KEGG C05266; MetaCyc CPD-22313, CPD0-2224; ChEBI 62617; BiGG 3hocoa

Formed in:
- (S)-Hydroxyoctanoyl-CoA [inside] <=> (S)-Hydroxyoctanoyl-CoA [outside] (rxn31578)
Consumed in:
- NAD + (S)-Hydroxyoctanoyl-CoA <=> NADH + H+ + 3-Oxooctanoyl-CoA (rxn03246, EC 1.1.1.211, 1.1.1.35)
- (S)-Hydroxyoctanoyl-CoA <=> H2O + (2E)-Octenoyl-CoA (rxn03247, EC 4.2.1.17, 4.2.1.74)